EIF2B1: innate immunity interactions
Curated in InnateDB. Organism: Homo sapiens.

- ADRA2A interacts with EIF2B1 (physical association). pull down, PMID 9235896
- ADRA2C interacts with EIF2B1 (physical association). pull down, PMID 9235896
- ADRB2 interacts with EIF2B1 (physical association). coimmunoprecipitation, epithelial cell, embryonic kidney cell line, PMID 9235896; anti tag coimmunoprecipitation, epithelial cell, embryonic kidney cell line, PMID 9235896; pull down, PMID 9235896
- EIF2B1 interacts with ADRA2B (physical association). pull down, PMID 9235896